Relations of Homo sapiens TSHR in Comparative Toxicogenomics Database, through Pathway Commons
This database curates links between chemicals and genes. Its gene-to-gene pairs are inferred by rule, often only because both genes are linked to the same chemical, so the cited papers may not show a direct effect.

TSHR catalyses a step that precedes the step catalysed by CGA [PMID 21123444, 23071612]; CGB3 [PMID 19541795, 21123444]; CGB5 [PMID 19541795, 21123444]; CGB8 [PMID 19541795, 21123444]; LHB [PMID 21123444, 23071612].
TSHR changes the state of AKT1 [PMID 30543897]; ARRB2 [PMID 21123444, 25191754]; CARM1 [PMID 20360387, 21123444]; DISC1 [PMID 16293762, 21123444]; ESR1 [PMID 20360387, 21123444]; GLP1R [PMID 21123444, 25191754]; GRK2 [PMID 21123444, 25191754]; H2AX [PMID 30543897]; HRH2 [PMID 21123444]; INHBA [PMID 20074812, 21123444]; MAPK1 [PMID 30543897]; MAPK3 [PMID 30543897]; PDE4B [PMID 16293762, 21123444]; PRL [PMID 20074812, 21123444]; PTK2 [PMID 12826277, 21123444]; RAP1B [PMID 21123444, 21693435]; TFF1 [PMID 20360387, 21123444].
TSHR controls consumption of Lasiocarpine [PMID 30543897]; aflatoxin B1 [PMID 30543897].
TSHR controls expression of CCNE1 [PMID 30543897]; PAX8 [PMID 30543897].
TSHR controls production of 3',5'-cyclic AMP [PMID 21123444].
TSHR has its expression controlled by BRAF [PMID 26751190]; NOG [PMID 27188386]; TSHB [PMID 26751190].
TSHR has its state changed by A2M [PMID 14759065, 27262837].
TSHR is affected by 2,2',4,4',5,5'-hexachlorobiphenyl [PMID 22889935]; 2-naphthylamine [PMID 18247414]; 4,4'-sulfonyldiphenol [PMID 27685785, 30639807]; 5-azacytidine [PMID 17679169]; Aflatoxin B2 alpha [PMID 30157460]; Aroclor 1254 [PMID 14759065]; DDT [PMID 14759065, 19214582]; Nicotine [PMID 18247414]; aflatoxin B1 [PMID 27153756, 30157460]; all-trans-retinoic acid [PMID 17679169, 31600526]; benzo[a]pyrene [PMID 18247414, 27901495, 30157460]; bis(2-ethylhexyl) phthalate [PMID 31163220]; bisphenol A [PMID 31601247]; cobalt atom; dorsomorphin [PMID 27188386]; efavirenz [PMID 16030158]; folic acid [PMID 34742744]; fulvestrant [PMID 31601247]; methimazole [PMID 22342233]; nevirapine [PMID 16030158]; nickel atom [PMID 24768652, 25583101]; perfluorooctanoic acid [PMID 36326898]; trichostatin A [PMID 17679169]; valproic acid [PMID 29154799]; vemurafenib [PMID 26751190].
TSHR is affected by vorinostat [PMID 25705225, 26272509, 26751190, 27188386].
TSHR is in a complex with TSHB.